UDP-alpha-D-glucuronate biosynthesis in Pseudomonas aeruginosa (strain ATCC 15692 / DSM 22644 / CIP 104116 / JCM 14847 / LMG 12228 / 1C / PRS 101 / PAO1)

Class: Nucleotide-sugar biosynthesis

Sub-pathway: UDP-alpha-D-glucuronate from UDP-alpha-D-glucose
Step 1 of 1: UDP-glucose 6-dehydrogenase, gene udg (PA2022), UniProt O86422, EC 1.1.1.22
  UDP-alpha-D-glucose + 2 NAD(+) + H2O = UDP-alpha-D-glucuronate + 2 NADH + 3 H(+) [RHEA:23596]
